# Il27ra
Organism: Mus musculus
Protein name: Interleukin-27 receptor subunit alpha

Ligands in cell-cell communication lists:
- Ebi3 (Interleukin-27 subunit beta): listed by Baccin 2020, Cain 2020, CellTalkDB, ConnectomeDB2025, NicheNet v1, OmniPath ligrecextra, Skelly 2018, Yuzwa 2016; predicted; stimulation; Cytokine; secreted ligand; curators' verdict: correct; PMID 12121660, 35579417, 36930708
- Il27 (Interleukin-27 subunit alpha): listed by Baccin 2020, Cain 2020, CellTalkDB, ConnectomeDB2025, NicheNet v1, OmniPath ligrecextra, Skelly 2018, Yuzwa 2016; predicted; stimulation; Interleukin; secreted ligand; curators' verdict: not expressed; PMID 12121660, 35579417, 23331499, 18988627, 14764690, 36930708, 17318299